Relations of Homo sapiens TMCC1 in Comparative Toxicogenomics Database, through Pathway Commons
This database curates links between chemicals and genes. Its gene-to-gene pairs are inferred by rule, often only because both genes are linked to the same chemical, so the cited papers may not show a direct effect.

TMCC1 has its expression controlled by NOG [PMID 27188386]; TGFB1 [PMID 30165855]; TP53 [PMID 19946333].
TMCC1 is affected by (-)-epigallocatechin 3-gallate [PMID 22079256]; 17beta-estradiol [PMID 20106945, 30165855]; 2,2',4,4'-Tetrabromodiphenyl ether [PMID 19095052]; 2,3,7,8-tetrachlorodibenzodioxine [PMID 20106945, 21354282, 21632981, 22298810, 26238291]; CGP 52608 [PMID 28238834]; Enterolactone [PMID 19167446]; FR900359 [PMID 37730182]; N(alpha)-methyl-L-tryptophan [PMID 31054353]; aflatoxin B1 [PMID 21641981, 27153756]; amphotericin B [PMID 28534445]; aristolochic acid A [PMID 33212167]; benzo[a]pyrene [PMID 20064835, 26238291, 27901495]; bisphenol A [PMID 30903817, 31601247]; butanal [PMID 26079696]; caffeine [PMID 35688186]; copper(II) sulfate [PMID 19549813]; coumestrol [PMID 19167446]; cyclosporin A [PMID 20106945, 25562108, 27989131]; dorsomorphin [PMID 27188386]; formaldehyde [PMID 20655997, 23649840]; fulvestrant [PMID 31601247]; hydrogen peroxide [PMID 18951874]; leflunomide [PMID 28988120]; methylarsonous acid [PMID 24625837]; nickel atom [PMID 25583101].
TMCC1 is affected by paracetamol [PMID 21420995]; potassium chromate [PMID 22079256]; quercetin [PMID 21632981]; quinolin-8-ol [PMID 21632981]; resorcinol [PMID 22623647]; silicon dioxide [PMID 25895662]; trichostatin A [PMID 24935251]; valproic acid [PMID 23179753, 24935251, 25979313, 26272509, 27188386, 28001369 and 1 more]; vorinostat [PMID 27188386]; zoledronic acid [PMID 24714768].
TMCC1 is in a complex with RORA.